Evaluation of the Effect of Food on the Pharmacokinetics of SHR6390, An Oral CDK4/6 Inhibitor, in Healthy Volunteers
Evaluation of the Effect of Food on the Pharmacokinetics of SHR6390, An Oral CDK4/6 Inhibitor, in Healthy Volunteers. Yan-ping Liu, et al. Drugs R D. 2022 Jun;22(2):175-182. PMC9167418, F2

The proposed metabolic pathway of SHR6390
